4-(N-methyl-N-nitrosamino)-1-(3-pyridyl)-1-butanone
Cricetinae, Comparative Toxicogenomics Database, MeSH C016583

4-(N-methyl-N-nitrosamino)-1-(3-pyridyl)-1-butanone results in increased activity of protein:
- MAPK1, MAPK3, MYC, RAF1 (PMID 17459420)

4-(N-methyl-N-nitrosamino)-1-(3-pyridyl)-1-butanone results in increased expression of protein:
- CHRNA7 (PMID 17459420)

Effects on cell and tissue processes:
- 4-(N-methyl-N-nitrosamino)-1-(3-pyridyl)-1-butanone results in increased cell population proliferation, in Lung, Neuroendocrine Cells, Cells, Cultured (PMID 17459420)
- Isoproterenol inhibits the reaction [4-(N-methyl-N-nitrosamino)-1-(3-pyridyl)-1-butanone results in increased cell population proliferation], in Lung, Neuroendocrine Cells, Cells, Cultured (PMID 17459420)
- Theophylline inhibits the reaction [4-(N-methyl-N-nitrosamino)-1-(3-pyridyl)-1-butanone results in increased cell population proliferation], in Lung, Neuroendocrine Cells, Cells, Cultured (PMID 17459420)
